3-((2,4-dimethylpyrrol-5-yl)methylidenyl)-2-indolinone
Homo sapiens, Comparative Toxicogenomics Database, MeSH C549241

3-((2,4-dimethylpyrrol-5-yl)methylidenyl)-2-indolinone results in increased expression of mRNA:
- CYP1A1, CYP1A2 (PMID 20171196)

3-((2,4-dimethylpyrrol-5-yl)methylidenyl)-2-indolinone results in decreased expression of protein:
- AHR (PMID 20171196)

Interactions in context:
- [3-((2,4-dimethylpyrrol-5-yl)methylidenyl)-2-indolinone binds to and results in increased activity of AHR protein] which results in increased expression of CYP1A1 mRNA (PMID 20171196)
- [3-((2,4-dimethylpyrrol-5-yl)methylidenyl)-2-indolinone binds to and results in increased activity of AHR protein] which results in increased expression of CYP1A2 mRNA (PMID 20171196)
- AHR protein affects the susceptibility to 3-((2,4-dimethylpyrrol-5-yl)methylidenyl)-2-indolinone (PMID 20171196)
- AHR protein affects the susceptibility to [3-((2,4-dimethylpyrrol-5-yl)methylidenyl)-2-indolinone results in increased expression of CYP1A1 mRNA] (PMID 20171196)
- AHR protein affects the susceptibility to [3-((2,4-dimethylpyrrol-5-yl)methylidenyl)-2-indolinone results in increased expression of CYP1A2 mRNA] (PMID 20171196)
